Organism: Deinococcus geothermalis (strain DSM 11300 / CIP 105573 / AG-3a)

Member: Bifunctional protein FolD 1, gene folD1 (Dgeo_0514), UniProt Q1J118, EC 1.5.1.5, 3.5.4.9
  (6R)-5,10-methylene-5,6,7,8-tetrahydrofolate + NADP(+) = (6R)-5,10-methenyltetrahydrofolate + NADPH [RHEA:22812]
  (6R)-5,10-methenyltetrahydrofolate + H2O = (6R)-10-formyltetrahydrofolate + H(+) [RHEA:23700]
  Function: Catalyzes the oxidation of 5,10-methylenetetrahydrofolate to 5,10-methenyltetrahydrofolate and then the hydrolysis of 5,10-methenyltetrahydrofolate to 10-formyltetrahydrofolate.
  Evidence for the pathway: by sequence model
Member: Bifunctional protein FolD 2, gene folD2 (Dgeo_0699), UniProt Q1J0I3, EC 1.5.1.5, 3.5.4.9
  (6R)-5,10-methylene-5,6,7,8-tetrahydrofolate + NADP(+) = (6R)-5,10-methenyltetrahydrofolate + NADPH [RHEA:22812]
  (6R)-5,10-methenyltetrahydrofolate + H2O = (6R)-10-formyltetrahydrofolate + H(+) [RHEA:23700]
  Function: Catalyzes the oxidation of 5,10-methylenetetrahydrofolate to 5,10-methenyltetrahydrofolate and then the hydrolysis of 5,10-methenyltetrahydrofolate to 10-formyltetrahydrofolate.
  Evidence for the pathway: by sequence model
Member: Serine hydroxymethyltransferase, gene glyA (Dgeo_0221), UniProt Q1J1W0, EC 2.1.2.1
  (6R)-5,10-methylene-5,6,7,8-tetrahydrofolate + glycine + H2O = (6S)-5,6,7,8-tetrahydrofolate + L-serine [RHEA:15481]
  Cofactors: pyridoxal 5'-phosphate
  Location: Cytoplasm
  Evidence for the pathway: by sequence model

Pathway: tetrahydrofolate interconversion (one-carbon metabolism) in Deinococcus geothermalis (strain DSM 11300 / CIP 105573 / AG-3a).
